GPX2, glutathione peroxidase GPX2 (Saccharomyces cerevisiae S288c)
============================================================

Lipid-related gene in the LIPID MAPS Proteome Database (LMP007528). Gene ID 852546. UniProt P38143.

Synonyms: AMI1
Alternate names: glutathione peroxidase GPX2
EC Number: 1.11.1.9
Catalytic Activity: 2 glutathione + H(2)O(2) = glutathione disulfide + 2 H(2)O.
Function: May constitute a glutathione peroxidase-like protective system against oxidative stresses. {ECO:0000250}.
Similarity: Belongs to the glutathione peroxidase family. {ECO:0000305}.
KEGG pathways: Arachidonic acid metabolism; Glutathione metabolism
BioCyc pathways: glutathione redox reactions I
GO function: glutathione peroxidase activity (IDA); phospholipid-hydroperoxide glutathione peroxidase activity (IDA)
GO process: cellular response to oxidative stress (IMP)
GO component: cytoplasm (IDA); extrinsic component of mitochondrial inner membrane (IDA); extrinsic component of mitochondrial outer membrane (IDA)
Domains: Glutathione peroxidase; Glutathione peroxidase active site; Glutathione peroxidase conserved site; Thioredoxin-like fold